# glycine cleavage (GLYCLEAV-PWY)

Organism: Pseudomonas aeruginosa PAO1
Source: PAMDB

## Proteins
Glycine dehydrogenase [decarboxylating] (gcvP, PA5213); glycine cleavage system protein P2 glycine decarboxylase (gcvP2, PA2445); Aminomethyltransferase (gcvT, PA5215); dihydrolipoamide dehydrogenase Lpd LPD-GLC, L-factor for glycine oxidation system; dihydrolipoamide dehydrogenase (E3 subunit) (lpd, PA1587); lipoamide dehydrogenase-Val lipoamide dehydrogenase (E3 subunit); Lpd-Val (lpdV, PA2250); dihydrolipoamide dehydrogenase 3 LPD-3 (lpd3, PA4829)

## Metabolites
NAD+; NADH; H+; tetrahydrofolate; 5,10-methylenetetrahydrofolate; ammonium; glycine; CO2